Appbp2: innate immunity interactions
Curated in InnateDB. Organism: Mus musculus.

- Complex of 291 interactors (physical association; G3bp1 rna, Mug1 rna, Sepsecs rna, Kif24 rna, Rtn3 rna, Tmem210 rna, Bpifb5 rna, Bcas1 rna, Mamld1 rna, 4933411K16Rik rna, Mfge8 rna, Tead3 rna, Cope rna, P4htm rna, Dnttip1 rna, Rab11fip2 rna, Dnajc10 rna, Src rna, Fbxo28 rna, Fstl4 rna, Mrpl15 rna, Zc3h10 rna, Mob3b rna, Mt4 rna, Bdkrb1 rna, Hmox1 rna, 6030452D12Rik rna, Ubr3 rna, Ikbke rna, Ctnna1 rna, Dcaf7 rna, Kndc1 rna, Camk1g rna, Dcaf5 rna, Hira rna, Ranbp2 rna, Kpnb1 rna, Mink1 rna, BC025446 rna, 1700019G17Rik rna, Ddx17 rna, Taar9 rna, Pgf rna, Mapk8ip2 rna, Rps2 rna, Slc25a4 rna, Chid1 rna, Slc25a1 rna, Pycrl rna, Tmprss3 rna, Gm6460 rna, Draxin rna, Tnxb rna, Fus rna, Rangap1 rna, Stk17b rna, Gtpbp6 rna, Fgfr4 rna, Miox rna, 2310061C15Rik rna, Tnrc6c rna, Nlrc5 rna, Epn1 rna, Dlst rna, Neu1 rna, Asb13 rna, Rere rna, Luc7l2 rna, Srsf1 rna, Ccnc rna, Ebf4 rna, Chd4 rna, Mknk2 rna, Hadh rna, Scarf2 rna, 2310036O22Rik rna, Acsf2 rna, Cxcr4 rna, Ddi2 rna, Mtch2 rna, Zfp692 rna, Ifngr2 rna, March6 rna, Rundc3a rna, Snhg3 rna, Kpna2 rna, Sox15 rna, BC005537 rna, Hdac10 rna, Pcsk7 rna, Npm3 rna, Pfkl rna, Gabarap rna, Serpina10 rna, Ddx51 rna, Sdk2 rna, Csnk1g2 rna, Pi4ka rna, Rnf115 rna, Sumo3 rna, Gnpat rna, Masp2 rna, Tbrg4 rna, Vamp2 rna, Sdf2l1 rna, Alg9 rna, Cth rna, Parvg rna, Tssk5 rna, Sh3rf1 rna, Zranb2 rna, Sec24c rna, Recql5 rna, Psmd6 rna, Parl rna, Rsl24d1 rna, Rnf5 rna, Mdn1 rna, Rab4b rna, Rexo1 rna, Thumpd3 rna, Atp13a2 rna, Pou2af1 rna, Timm23 rna, Chd3 rna, Tmbim6 rna, Ifrd2 rna, Srsf5 rna, Gnas rna, Smg5 rna, Hnrnpab rna, Mal rna, Pex19 rna, Srpr rna, Rnf4 rna, Olfr1163 rna, Traf2 rna, Bap1 rna, Aspa rna, Shisa5 rna, Acaca rna, Ddx50 rna, Olfr684 rna, Rbx1 rna, Coq6 rna, Dtnb rna, Eif4g1 rna, Morc2a rna, Opn5 rna, Anapc2 rna, Lrrc33 rna, Rabggtb rna, Pdia6 rna, Tcf3 rna, Glt8d1 rna, Wdr61 rna, Inhbb rna, Adnp2 rna, Ilf3 rna, Ubp1 rna, Ranbp3 rna, R3hdm1 rna, Mcm7 rna, Xrn2 rna, Hiat1 rna, Mcm4 rna, Pa2g4 rna, P2rx4 rna, Dand5 rna, Slc29a1 rna, Elovl1 rna, Ccna2 rna, Rbm38 rna, Dtymk rna, Appbp2 rna, ORF61 rna, Mef2d rna, Mkrn1 rna, Tkt rna, Ddx49 rna, Dgkz rna, Amy1 rna, Nat10 rna, Ankzf1 rna, Cabin1 rna, Ptp4a2 rna, Lactb2 rna, Pml rna, Imp3 rna, Polr2d rna, Bst2 rna, Emd rna, 2010204K13Rik rna, D4Wsu53e rna, Lrrc71 rna, Rcl1 rna, Arhgap23 rna, Ahcy rna, Bhlhe40 rna, Cyb5r1 rna, Bag3 rna, Ivns1abp rna, Lphn1 rna, Ak2 rna, Spcs3 rna, Tug1 rna, Nedd8 rna, B4galt1 rna, Pitpnm2 rna, 2410001C21Rik rna, Actc1 rna, Rasal1 rna, Rnf123 rna, TDPOZ1 rna, 1300001I01Rik rna, Xrcc6bp1 rna, Rer1 rna, Cyb5b rna, Pcnp rna, Stmn1 rna, Nup62 rna, Gna11 rna, Ncapd2 rna, Dpp7 rna, Vipas39 rna, Arfgap1 rna, Cd72 rna, Mll2 rna, Klhdc2 rna, Mll3 rna, Rmnd1 rna, 2810008D09Rik rna, Wdr77 rna, Slc35c2 rna, Tlk2 rna, Pdcd6 rna, Irf3 rna, Rgl2 rna, Rrnad1 rna, Clk1 rna, BC005624 rna, Zcchc17 rna, Fermt3 rna, Dync1li1 rna, Ing4 rna, Ace rna, Mettl22 rna, Tef rna, Dnaja3 rna, Pafah1b3 rna, Pdcd11 rna, Atp2a1 rna, Sall1 rna, Ctsa rna, Atg4d rna, Rbm6 rna, Slc25a12 rna, Psmb7 rna, Dctn2 rna, Ino80 rna, Chtop rna, Fbxl3 rna, Bmi1 rna, Csnk1d rna, Arl1 rna, Clcn4-2 rna, Tuba3a rna, Oxct1 rna, Trim25 rna, Tbc1d23 rna, Pnp rna, Mbtd1 rna, Trim11 rna, Akt3 rna, Kif1c rna, Prpsap1 rna, Smap2 rna, Larp1 rna, Olfr456 rna, Supt4h1 rna, Spata2 rna, Uhrf1bp1l rna, Sae1 rna). rna immunoprecipitation, B cell, spleen, PMID 23553835